MNXR204135: reaction in the MetaNetX namespace

Reaction: dTDP (MNXM152) + ADP (MNXM40333) = dTTP (MNXM394) + AMP (MNXM728294)
Mass and charge balanced.

The same reaction in each source database:
- VMH ADK10: AMP + dTTP => ADP + dTDP
